Reaction: estrone (CHEBI:17263) + 3'-phosphonato-5'-adenylyl sulfate(4-) (CHEBI:58339) => estrone 3-sulfate (CHEBI:17474) + adenosine 3',5'-bismonophosphate(4-) (CHEBI:58343)

Mechanism proposal 1 (rating 3 of 3): The mechanism is an SN2-like in-line displacement, with the phenolic hydroxy group acting as the nucleophile (made more nucleophilic by hydrogen bonding with His 107, which also transfers the phenolic proton to the sulfate group). Lys 47 hydrogen bonds to the oxygen atom bridging PAPS 5' phosphate and sulfate groups. This promotes dissociation of the sulfate group from PAPS and may transfer a proton to the PAP product. The invariant Ser 137 plays an important regulatory role. It hydrogen bonds to Lys 47 in the absence of the steroid substrate, preventing Lys 47 assisting in hydrolysis of PAPS. Once the steroid binds, the hydrogen bond is broken and the transfer reaction can take place.
Step 1. The sulfate of 3'-phosphoadenylyl sulfate attacks the alcohol group of estrone, which then attacks the sulfate in a nucleophilic substitution. The transition state of this reaction involves a strong hydrogen bond between the His107 and estrone, which effectively results in a proton relay.
Chemical components: overall product formed, bimolecular nucleophilic substitution, proton transfer, overall reactant used, native state of enzyme regenerated
References: (PMID:11884392); (PMID:15293241)

Catalytic residues:
- Lys47 (Lys47 in PDB 1hy3 chain A, CATH 3.40.50.300): electrostatic stabiliser, hydrogen bond donor
- His107 (His107 in PDB 1hy3 chain A, CATH 3.40.50.300): hydrogen bond acceptor, proton acceptor, proton donor, proton relay
- Ser137 (Ser137 in PDB 1hy3 chain A, CATH 3.40.50.300): hydrogen bond acceptor, steric role

The enzyme is estrone sulfotransferase (EC 2.8.2.4), M-CSA entry 154. Reference protein: SULT1E1 (P49888) of Homo sapiens (Human).
Estrogen sulfotransferase (EST) transfers the sulfate group from 3'-phosphoadenosine 5'-phosphosulfate (PAPS) to the phenolic oxygen of estrogenic steroids. EST plays a role in many carcinogenic processes, with polymorphism implicated in genetic risk towards some cancers.
